Pathway figure: The mechanisms regulated by CMTMs in Hepatocellular Carcinoma
Paper: Chemokine-Like Factor-Like MARVEL Transmembrane Domain-Containing Family in Hepatocellular Carcinoma: Latest Advances. Mengxia Li, et al. Front Oncol. 2020;10:595973. PMC7691587, F3
Possible Homo sapiens genes, matched automatically to the figure's text: EGF, CMTM5, CMTM3, CMTM2, EGFR, CMTM7, CCR4, CMTM6, HGF, CMTM8, STAT3, MYC, CDK4, BCL2, MMP9, MMP2, CDH1, CDH2, BAD, NDUFA13

Caption: Schematic of the mechanisms regulated by CMTMs in Hepatocellular Carcinoma. CKLF1 enhanced hepatocarcinogenesis and prevented Doxorubicin-induced apoptosis via IL-6/STAT3 signaling pathway. Down-Regulated CMTM2, CMTM3, CMTM5, CMTM7 and CMTM8 promoted cells proliferation, migration, invasion, and induced epithelial-mesenchymal transition in Hepatocellular Carcinoma via JAK2/STAT3, PI3K/AKT, and c-MET/ERK signaling pathways. CMTM6 suppressed T-cell by stabilizing PD-L1 in the membrane. The mechanism of CMTM1 and CMTM4 is not clear yet.
